D-glycero-D-manno-heptose 7-phosphate biosynthesis in Azotobacter vinelandii (strain DJ / ATCC BAA-1303)

Class: Carbohydrate biosynthesis

Sub-pathway: D-glycero-alpha-D-manno-heptose 7-phosphate and D-glycero-beta-D-manno-heptose 7-phosphate from sedoheptulose 7-phosphate
Step 1 of 1: Phosphoheptose isomerase, gene gmhA (Avin_13120), UniProt C1DQ86, EC 5.3.1.28
  2 D-sedoheptulose 7-phosphate = D-glycero-alpha-D-manno-heptose 7-phosphate + D-glycero-beta-D-manno-heptose 7-phosphate [RHEA:27489]
  Cofactors: Zn(2+)
  Location: Cytoplasm
  Evidence for the pathway: by sequence model
